Ortholog: mitogen-activated protein kinase kinase kinase 11
KEGG ortholog K04419
Symbol: MAP3K11, MLK3
EC: 2.7.11.25

[Pathways]
* MAPK signaling pathway (map04010)
* Non-alcoholic fatty liver disease (map04932)

[Functional classification]
* KEGG Orthology (KO) > Brite Hierarchies > Protein families: metabolism > Protein kinases
* Enzymes > 2. Transferases > 2.7  Transferring phosphorus-containing groups > 2.7.11  Protein-serine/threonine kinases > 2.7.11.25  mitogen-activated protein kinase kinase kinase
* Protein kinases > Serine/threonine kinases: TKL group > MLK family

[Genes in model organisms]
* Homo sapiens (human): MAP3K11
* Mus musculus (house mouse): Map3k11
* Rattus norvegicus (rat): Map3k11
* Danio rerio (zebrafish): LOC101886393

[Cross-references]
* GO: 0004709

[References]
* Craig EA et al. MAP3Ks as central regulators of cell fate during development. Dev Dyn 237:3102-14 (2008) doi:10.1002/dvdy.21750
* Gallo KA et al. Identification and characterization of SPRK, a novel src-homology 3 domain-containing proline-rich kinase with serine/threonine kinase activity. J Biol Chem 269:15092-100 (1994) PMID:8195146
